Pathway figure: F igure  8.—
Paper: p53-Independent Apoptosis Limits DNA Damage-Induced Aneuploidy. Laura M. McNamee, et al. Genetics. 2009 Jun;182(2):423-435. PMC2691752, F igure  8.—

Caption: Model for p53-dependent and p53-independent apoptosis. In response to DNA damage, cells sense DNA breaks and activate repair, cell cycle delay, and apoptosis. Following DNA damage, TEFU/dATM and MEI-41/dATR kinases activate MNK/dChk2 and p53 to induce apoptosis (orange boxes). p53 regulates the pro-apoptotic genes hid and rpr, resulting in caspase activation (red box). GRP/dChk1 promotes cell cycle delay, allowing time for DNA repair. Incorrect repair of chromosome breaks followed by progression through mitosis will result in cells with reduced copy number of large chromosome regions (segmental aneuploidy). Haploinsufficiency of genes encoding ribosomal proteins or other products can induce apoptosis by ectopic brk expression, JNK pathway activation, and induction of hid expression. Other apoptotic mechanisms may also act to remove aneuploid cells (not shown).
